Target: FAM9A
Organism: Homo sapiens
Identifier: Q8IZU1
Protein name: Protein FAM9A

Regulation collected from pathway and interaction resources:
Binding partners, no direction known: JMJD6 [HINT, Lit-BM-17; PMID 33961781, 23455924, 26186194]; MLLT3 [HINT, HuRI, IntAct; PMID 33961781, 32296183]

Intercellular roles and location: intracellular